Reaction: brefeldin A (CHEBI:48080) + water (CHEBI:15377) => TX-1875 (CHEBI:134260)

Catalytic residues:
- Ser202 (Ser202 in PDB 1jkm chain A, CATH 3.40.50.1820): covalent catalysis, proton shuttle (general acid/base)
- Asp308 (Asp308 in PDB 1jkm chain A, CATH 3.40.50.1820): electrostatic stabiliser, modifies pKa
- His338 (His338 in PDB 1jkm chain A, CATH 3.40.50.1820): electrostatic stabiliser, proton shuttle (general acid/base)
- Tyr233 (Tyr233 in PDB 1jkm chain A, CATH 3.40.50.1820): electrostatic stabiliser
- Tyr238 (Tyr238 in PDB 1jkm chain A, CATH 3.40.50.1820): electrostatic stabiliser
- Gly127 (Gly127 in PDB 1jkm chain A, CATH 3.40.50.1820), main-N: electrostatic stabiliser
- Gly128 (Gly128 in PDB 1jkm chain A, CATH 3.40.50.1820), main-N: electrostatic stabiliser

Mechanism proposal 1 (rating 3 of 3): The enzyme contains a catalytic triad Ser202-His338-Asp308. The mechanism is believed to follow that of a typical esterase. Ser202 is deprotonated by His338 and subsequently attacks the carbonyl moiety in the ester linkage. The tetrahedral intermediate collapses and the negatively charged oxygen deprotonates His338 to form an alcohol functional group. His338 then deprotonates a water molecule to form a nucleophile, which subsequently attacks the carbonyl moiety, forming a second tetrahedral intermediate. The collapse of this results in Ser202 being eliminated as a leaving group and a carboxylic acid function group being formed resulting in the products of hydrolysis.
Step 1. 
References: (PMID:10201402); (PMID:11061974); (PMID:27328716); (PMID:17625021); (PMID:27991516)

The enzyme is Brefeldin A esterase (EC 3.1.1.-), M-CSA entry 453. Reference protein: O68884.
Brefeldin A esterase (BFAE), a detoxifying enzyme isolated from Bacillus subtilis, hydrolyses and inactivates BFA, a potent fungal inhibitor of intracellular vesicle-dependent secretory transport and poliovirus RNA replication. BFAE has high sequence homology to the mammalian hormone sensitive lipase (HSL), thus is thought to be a member of the HSL family.
